glycerol-3-phosphate to hydrogen peroxide electron transport

Organism: Escherichia coli K-12 MG1655
Source: EcoCyc 27.1

Identifier: PWY0-1591
Pathway class: Electron Transfer
Evidence: experimental
References: PMID 28696311

Summary:
In the anaerobic respiratory chain formed by glycerol-3-phosphate (G3P) dehydrogenase and cytochrome c peroxidase (CCP) the oxidation of sn-glycerol-3-phosphate in the cytoplasm is coupled to the reduction of H2O2 in the periplasm via the membrane menaquinone pool.

CCP supports respiratory growth in anoxic glycerol medium using H2O2 as the terminal electron acceptor [PMID 28696311]. E. coli K-12 contains two G3P dehydrogenases, encoded by the glpABC and glpD genes. GlpABC, commonly referred to as anaerobic G3P dehydrogenase is depicted in this pathway although its involvement has not been experimentally confirmed. 

CCP derives electrons directly from the quinone pool; a mutant strain which is unable to synthesize menaquinone, shows a significant reduction in H2O2 scavenging during anaerobic growth in LB medium, whilst a strain lacking both ubiquinones and menaquinones is essentially devoid of this activity [PMID 28696311].

The energetics of this pathway are not known.

Steps:
1. a menaquinone + sn-glycerol 3-phosphate [in] => a menaquinol + glycerone phosphate [in] (EC 1.1.5.3; RXN-15740; location: inner membrane (sensu Gram-negative Bacteria))
   enzyme: glycerol-3-phosphate dehydrogenase, anaerobic, encoded by glpC (b2243) + glpB (b2242) + glpA (b2241); cofactors: an iron-sulfur cluster, FAD, FMN; inhibited by 5,5'-dithio-bis-2-nitrobenzoate, p-chloromercuriphenylsulfonate; Km sn-glycerol 3-phosphate 339 µM; kcat sn-glycerol 3-phosphate 33.3 /s; evidence: experimental, PMID 6792201, 7576488
2. a menaquinol + hydrogen peroxide [out] => a menaquinone + 2 H2O [out] (EC 1.11.1; RXN-19020; location: inner membrane (sensu Gram-negative Bacteria))
   enzyme: cytochrome c peroxidase, encoded by ccp (b3518); cofactors: heme c; Km hydrogen peroxide 5.2 µM; evidence: experimental, PMID 28696311. Note: Calcium ions are required for maximal peroxidase activity [PMID 29550214]

Genes (4): glpC, glpB, glpA, ccp
